Caption: The PPAR signalling pathway. This KEGG pathway is enriched for differential genes, colored with yellow, in KIRC.
Paper: Identification of genes and pathways involved in kidney renal clear cell carcinoma. William Yang, et al. BMC Bioinformatics. 2014;15(Suppl 17):S2-S2. PMC4304191, F5
Pathway figure: PPAR signalling pathway
